Type: protein
Organism: Homo sapiens

Curated causal relations that act on it:
- FLT1 (Vascular endothelial growth factor receptor 1) increases the expression of [this protein] by transcriptional regulation (indirect).
  Evidence (PMID 21939755; Homo sapiens): Recently, we identified a new Vascular Endothelial Growth Factor (VEGF)-A(165)-induced gene Phactr-1, (Phosphatase Actin Regulator-1). We found that neuropilin-1 (NRP-1) and VEGF-R1 depletion inhibited Phactr-1 mRNA expression while NRP-2 and VEGF-R2 depletion had no effect.
- NRP1 (Neuropilin-1) increases the expression of [this protein] by transcriptional regulation (indirect).
  Evidence (PMID 21939755; Homo sapiens): Recently, we identified a new Vascular Endothelial Growth Factor (VEGF)-A(165)-induced gene Phactr-1, (Phosphatase Actin Regulator-1). We found that neuropilin-1 (NRP-1) and VEGF-R1 depletion inhibited Phactr-1 mRNA expression while NRP-2 and VEGF-R2 depletion had no effect.

Regulated entity: PHACTR1
Identifier: Q9C0D0
Protein name: Phosphatase and actin regulator 1